Subunit: DNMT3B
Organism: Homo sapiens

Complexes listed under this subunit:
- DNMT3B x4 [PDB; PDB:7v0e, PDB:5nvo, PDB:8eij, PDB:8eii, PDB:5nv0, PDB:8eik, PDB:5nv2, PDB:5nrs]
- DNMT3B-DNMT3L complex: DNMT3B x2, DNMT3L x2 [CORUM, Compleat, ComplexPortal, PDB; PMID 32620778, 15105426, 25383530, 14755292, 27768276, 17713477, 32083663; PDB:6U8W, PDB:6u90, PDB:6kdp, PDB:6kdt, PDB:6U90, PDB:7x9d, PDB:6kda, PDB:6u8w]